pyruvate decarboxylation to acetyl CoA III (MetaCyc pathway; reactions matched in BKMS-react)

- pyruvate synthase (EC 1.2.7.1); 2-oxoacid oxidoreductase (ferredoxin) (EC 1.2.7.11); 3-methyl-2-oxobutanoate dehydrogenase (ferredoxin) (EC 1.2.7.7): pyruvate + CoA + oxidized ferredoxin = acetyl-CoA + CO2 + reduced ferredoxin + 2 H+
   note: natural substrates, generic, protein
   ids: KEGG R01196; MetaCyc PYRUFLAVREDUCT-RXN; BRENDA BR29433
Gene names in square brackets are Swiss-Prot proteins with that EC number.